Fumagillol + Dodecapentaenoyl-[acyl-carrier protein] <=> Prefumagillin + Acyl-carrier protein
KEGG reaction R13146

[Equation]
Fumagillol + Dodecapentaenoyl-[acyl-carrier protein] <=> Prefumagillin + Acyl-carrier protein

[Compounds]
  Acyl-carrier protein (C00229, HSR)
  Fumagillol (C22618, C16H26O4)
  Prefumagillin (C22650, C28H38O5)
  Dodecapentaenoyl-[acyl-carrier protein] (C22651, C12H13OSR)

[Pathways]
  Biosynthesis of various antibiotics (map00998)
  Metabolic pathways (map01100)
  Biosynthesis of secondary metabolites (map01110)

[Modules]
  Fumagillin biosynthesis, farnesyl-PP => fumagillin (M00969)

[Orthologs]
  fumagillin biosynthesis transferase (AF380, K22574)

[References]
  Guruceaga X et al. Fumagillin, a Mycotoxin of Aspergillus fumigatus: Biosynthesis, Biological Activities, Detection, and Applications. Toxins (Basel) 12:7 (2019) PMID:31861936
